UGP2
Type: protein
Organism: Homo sapiens
Identifier: Q16851
Protein name: UTP--glucose-1-phosphate uridylyltransferase

Targets:
1. UGP2 up-regulates the quantity of UDP-alpha-D-glucose(2-) (chemical) by chemical modification. PMID 8631325
2. UGP2 down-regulates the quantity of UTP(4-) (small molecule) by chemical modification. PMID 8631325
3. UGP2 down-regulates the quantity of alpha-D-glucose 1-phosphate(2-) (small molecule) by chemical modification. PMID 8631325